A biochemical reaction

Equation
Protein N(pi)-phospho-L-histidine + Mannitol <=> Protein histidine + D-Mannitol 1-phosphate

Compounds
  Mannitol (C00392, C6H14O6)
  Protein histidine (C00615, C7H8N4O2R2)
  D-Mannitol 1-phosphate (C00644, C6H15O9P)
  Protein N(pi)-phospho-L-histidine (C04261, C7H9N4O5PR2)

Substrate-product pairs
  Mannitol / D-Mannitol 1-phosphate (RC00017)
  Protein histidine / Protein N(pi)-phospho-L-histidine (RC03206)

Pathways
  Fructose and mannose metabolism (map00051)
  Metabolic pathways (map01100)

Name of this reaction: protein-N(pi)-phosphohistidine:mannitol 1-phosphotransferase
KEGG reaction R02704

Enzymes
  protein-Npi-phosphohistidine---D-mannitol phosphotransferase (EC 2.7.1.197)

Orthologs
  mannitol PTS system EIIA component (cmtB, K02798): E. coli cmtB
  mannitol PTS system EIICBA or EIICB component (mtlA, cmtA, K02800): E. coli cmtA, mtlA

Cross-references
  RHEA: 33366
